Ortholog: chemotaxis protein MotD
KEGG ortholog K10565
Symbol: motD

Pathways:
Flagellar assembly (map02040)

Functional classification:
KEGG Orthology (KO) > Brite Hierarchies > Protein families: signaling and cellular processes > Bacterial motility proteins
Bacterial motility proteins > Flagellar system > Flagellar assembly proteins > Stator

References:
Platzer J et al. Three genes of a motility operon and their role in flagellar rotary speed variation in Rhizobium meliloti. J Bacteriol 179:6391-9 (1997) PMID:9335288
